A KEGG ortholog group

Functional classification:
  KEGG Orthology (KO) > Brite Hierarchies > Protein families: genetic information processing > Ribosome biogenesis
  KEGG Orthology (KO) > Brite Hierarchies > RNA family > Non-coding RNAs
  Ribosome biogenesis > Related small nucleolar RNAs > Box C/D snoRNAs > SnoRNAs act as guides for 2'-O-ribose methylation
  Non-coding RNAs > Small nucleolar RNA

This ortholog is small nucleolar RNA SNORD81.
KEGG ortholog K26315
Symbol: SNORD81, U81

Genes in model organisms:
  Homo sapiens (human): 124900199, 124900235, 124900422, SNORD81
  Mus musculus (house mouse): Gm25789, Gm25802
  Rattus norvegicus (rat): Snord81

References:
  Tycowski KT et al. Guide RNAs with 5' caps and novel box C/D snoRNA-like domains for modification of snRNAs in metazoa. Curr Biol 14:1985-95 (2004) doi:10.1016/j.cub.2004.11.003
